Polypeptide chain elongation in Pseudomonas putida (strain GB-1)

Class: Protein biosynthesis

Member: Elongation factor P, gene efp (PputGB1_1433), UniProt B0KUN5
  Location: Cytoplasm
  Function: Involved in peptide bond synthesis. Stimulates efficient translation and peptide-bond synthesis on native or reconstituted 70S ribosomes in vitro. Probably functions indirectly by altering the affinity of the ribosome for aminoacyl-tRNA, thus increasing their reactivity as acceptors for peptidyl transferase.
  Evidence for the pathway: by sequence model
